Gtf2a1 (MGI:MGI:1933277)
GO-CAM causal activity model. Organism: Mus musculus.

Annotated activities:
- Gtf2a1 has RNA polymerase II-specific DNA-binding transcription factor binding; input Mkx [PMID 19235719]
- Gtf2a1 has protein binding; input Gtf2a1l [PMID 15927180]
- Gtf2a1 has protein binding; input Tbpl1 [PMID 15927180]
Other statements:
- Gtf2a1 (located in cytoplasm (part of testis)) [PMID 15927180]
- Gtf2a1 (located in nucleus (part of testis)) [PMID 15927180]
- Gtf2a1 (part of transcription factor TFIIA complex) [PMID 15927180]